Organism: Influenza A virus (A/udorn/1972(H3N2))
EC: 3.2.1.18
Specific function: Catalyzes the removal of terminal sialic acid residues from viral and cellular glycoconjugates. Cleaves off the terminal sialic acids on the glycosylated HA during virus budding to facilitate virus release. Additionally helps virus spread through the circulation by further removing sialic acids from the cell surface. These cleavages prevent self-aggregation and ensure the efficient spread of the progeny virus from cell to cell. Otherwise, infection would be limited to one round of replication. Described as a receptor-destroying enzyme because it cleaves a terminal sialic acid from the cellular receptors. May facilitate viral invasion of the upper airways by cleaving the sialic acid moieties on the mucin of the airway epithelial cells. Likely to plays a role in the budding process through its association with lipid rafts during intracellular transport. May additionally display a raft-association independent effect on budding. Plays a role in the determination of host range restriction on replication and virulence. Sialidase activity in late endosome/lysosome traffic seems to enhance virus replication.
Domains: Neur (PF00064)

Gene Ontology:
Biological process: carbohydrate metabolic process; viral budding from plasma membrane
Cellular component: integral to membrane; host cell plasma membrane; virion membrane
Molecular function: metal ion binding; exo-alpha-(2->3)-sialidase activity; exo-alpha-(2->6)-sialidase activity; exo-alpha-(2->8)-sialidase activity

References:
PMID 16192481, PMID 15567494, PMID 15744059, PMID 7080447

Protein: Neuraminidase (gene NA, UniProt P0DOF9, HMDBP14387)